Relations of Homo sapiens CTXN2 in Comparative Toxicogenomics Database, through Pathway Commons

CTXN2 is affected by aflatoxin B1 [PMID 27153756]; benzo[a]pyrene [PMID 27901495].